2,4,5,2',4',5'-hexachlorobiphenyl (part 1 of 20)
Mus musculus, Comparative Toxicogenomics Database, MeSH C014024

2,4,5,2',4',5'-hexachlorobiphenyl results in increased expression of mRNA:
- Abcc3, Akr1b7, Aox1, Cdca2, Cds2, CES2, Cyp2b23, Cyp2b9, Cyp2c54, Cyp2c55, Cyp3a11, Cyp3a25, Fmo5, Gadd45a, Gadd45b, Gpx2, Gsta2, Gstm4, Gstt3, Insig2, Mad1l1, Myc, Nol3, Pla2g12a, Slc23a1, Smpd3, Ugdh, Zwint (PMID 20005886)
- Akr1c19, Cyp1a2, Cyp2b13, Cyp39a1, Cyp3a13, Dysf, Gpd2, Gstm2, Gstt2, Nqo1, Pla2g6, Srxn1, Tgfbr2, Tnfrsf19 (PMID 21851831)
- Gpat3, Cd36, Dgat1, Fabp4, Gk, Pparg (PMID 39793953)
- Il6, Lep (PMID 24978599)
- Cyp2b10 (PMID 17324954)
- Fasn (PMID 23618531)
- Nr1i3 (PMID 16929008)

2,4,5,2',4',5'-hexachlorobiphenyl results in decreased expression of protein:
- Atg13, Cd14, Ctbp1, Dcakd, Etv6, F8a, Hmgb1, Krt1, Krt10, Krt2, Krt76, Krt79, L2hgdh, Lcn2, Ldhb, Lgals3bp, Lrrc59, Ly6d, Mlst8, Mnd1, Mpp1, Pgp, Ppp1r10, Prkcd, Rngtt, Tgm2, Thop1, Tpi1, Ubl5, Vps51 (PMID 26903627)
- Cyp26a1, Pparg, Rbp4 (PMID 31449830)
- Aqp3, Aqp7 (PMID 39793953)
- G6pdx, Tubb2a (PMID 29935226)
- Bcl2 (PMID 21291966)
- Ccnd1 (PMID 20394812)
- Cldn5 (PMID 20064788)

2,4,5,2',4',5'-hexachlorobiphenyl results in decreased expression of mRNA:
- Acsl3, Agpat4, Akr1c20, Dhfr, Elovl6, Fasn, Hmgcr, Hsd17b2, Slc1a4, Srebf1, Srebf2 (PMID 20005886)
- Adipoq, Cyp4a10, PEPCK1, Pparg, Rarb, Rbp4 (PMID 31449830)
- Casp8ap2, Cd52, Mterf4, Nsdhl, Zfp263 (PMID 24680724)
- Ccr5, Dexi, Fabp12 (PMID 21851831)
- Reg1, Try10, Tyrp1 (PMID 32352317)
- Eef1a1, Tuba1a (PMID 27015953)
- Hamp2 (PMID 28213091)

2,4,5,2',4',5'-hexachlorobiphenyl results in increased expression of protein:
- Aak1, Arfip2, Ccdc91, Comt, Elac2, H2ac10, Msh6, Ncor2, Nub1, Phkb, Polr3f, Ppp2ca, Ralbp1, Ric8a, Rpp38, Twf2, Ubl4a, Ubqln1, Uprt, Usf1, Wdhd1 (PMID 26903627)
- Bax, Casp3 (PMID 21291966)
- Aqp9 (PMID 39793953)
- Cyp2b10 (PMID 31449830)
- Dnm1 (PMID 29935226)
- Tjp1 (PMID 20064788)

2,4,5,2',4',5'-hexachlorobiphenyl affects the expression of mRNA:
- Ahsa2, Atp6v0a2, B3gnt2, Cdk18, Eml2, Hbp1, Lztfl1, Pex2, Ptpmt1, Riok1, Socs2, Trim24, Zfp326 (PMID 24680724)
- Ccna2, Ccnb1, Ccnb2, Ccnc (PMID 15201435)
- Cd36 (PMID 31449830)

2,4,5,2',4',5'-hexachlorobiphenyl results in decreased expression of protein alternative form:
- Atg13, Ctbp1, Krt10, Ppp1r10 (PMID 26903627)

2,4,5,2',4',5'-hexachlorobiphenyl results in increased expression of protein alternative form:
- Aak1, Elac2, Twf2 (PMID 26903627)

2,4,5,2',4',5'-hexachlorobiphenyl affects the expression of protein:
- Ap1m1, Eef2 (PMID 24680724)
- Gnrh1 (PMID 19362103)

2,4,5,2',4',5'-hexachlorobiphenyl results in increased activity of protein:
- Casp9 (PMID 19362103)
- Nfe2l2 (PMID 30114225)
- Nr1i3 (PMID 19746742)

2,4,5,2',4',5'-hexachlorobiphenyl affects the localization of protein:
- Ahr (PMID 21292640)

2,4,5,2',4',5'-hexachlorobiphenyl affects the cleavage of protein:
- Bcl2 (PMID 25659934)

2,4,5,2',4',5'-hexachlorobiphenyl results in increased cleavage of protein:
- Casp3 (PMID 21291966)

2,4,5,2',4',5'-hexachlorobiphenyl results in decreased activity of protein:
- Ppara (PMID 30203046)

Interactions in context:
- [Tetrachlorodibenzodioxin co-treated with bisphenol A co-treated with 2,4,5,2',4',5'-hexachlorobiphenyl co-treated with Diethylhexyl Phthalate] promotes the reaction [Dietary Fats results in increased expression of ABCA1 mRNA] (PMID 23756648)
- [2,4,4'-trichlorobiphenyl co-treated with 2,5,2',5'-tetrachlorobiphenyl co-treated with 2,4,5,2',5'-pentachlorobiphenyl co-treated with 2,2',3',4,4',5-hexachlorobiphenyl co-treated with 2,4,5,2',4',5'-hexachlorobiphenyl co-treated with PCB 180] results in increased expression of ABCA13 mRNA (PMID 25510870)
- [Tetrachlorodibenzodioxin co-treated with 2,4,5,2',4',5'-hexachlorobiphenyl co-treated with Diethylhexyl Phthalate co-treated with bisphenol A] results in increased expression of ABCA17 mRNA (PMID 28433925)
- [Tetrachlorodibenzodioxin co-treated with 2,4,5,2',4',5'-hexachlorobiphenyl co-treated with Diethylhexyl Phthalate co-treated with bisphenol A] results in decreased expression of ABCA2 mRNA (PMID 28433925)
- [Tetrachlorodibenzodioxin co-treated with 2,4,5,2',4',5'-hexachlorobiphenyl co-treated with Diethylhexyl Phthalate co-treated with bisphenol A] results in decreased expression of ABCA3 mRNA (PMID 28433925)
- [Tetrachlorodibenzodioxin co-treated with 2,4,5,2',4',5'-hexachlorobiphenyl co-treated with Diethylhexyl Phthalate co-treated with bisphenol A] results in increased expression of ABCA6 mRNA (PMID 28433925)
- [2,4,4'-trichlorobiphenyl co-treated with 2,5,2',5'-tetrachlorobiphenyl co-treated with 2,4,5,2',5'-pentachlorobiphenyl co-treated with 2,2',3',4,4',5-hexachlorobiphenyl co-treated with 2,4,5,2',4',5'-hexachlorobiphenyl co-treated with PCB 180] results in decreased expression of ABCA8A mRNA (PMID 25510870)
- [Tetrachlorodibenzodioxin co-treated with 2,4,5,2',4',5'-hexachlorobiphenyl co-treated with Diethylhexyl Phthalate co-treated with bisphenol A] results in decreased expression of ABCA8B mRNA (PMID 28433925)
- [Tetrachlorodibenzodioxin co-treated with 2,4,5,2',4',5'-hexachlorobiphenyl co-treated with Diethylhexyl Phthalate co-treated with bisphenol A] results in decreased expression of ABCB11 mRNA (PMID 28433925)
- [2,4,4'-trichlorobiphenyl co-treated with 2,5,2',5'-tetrachlorobiphenyl co-treated with 2,4,5,2',5'-pentachlorobiphenyl co-treated with 2,2',3',4,4',5-hexachlorobiphenyl co-treated with 2,4,5,2',4',5'-hexachlorobiphenyl co-treated with PCB 180] results in increased expression of ABCB1A mRNA (PMID 25510870)
- [Tetrachlorodibenzodioxin co-treated with 2,4,5,2',4',5'-hexachlorobiphenyl co-treated with Diethylhexyl Phthalate co-treated with bisphenol A] results in increased expression of ABCB1A mRNA (PMID 28433925)
- [Tetrachlorodibenzodioxin co-treated with 2,4,5,2',4',5'-hexachlorobiphenyl co-treated with Diethylhexyl Phthalate co-treated with bisphenol A] results in increased expression of ABCB1B mRNA (PMID 28433925)
- [2,4,4'-trichlorobiphenyl co-treated with 2,5,2',5'-tetrachlorobiphenyl co-treated with 2,4,5,2',5'-pentachlorobiphenyl co-treated with 2,2',3',4,4',5-hexachlorobiphenyl co-treated with 2,4,5,2',4',5'-hexachlorobiphenyl co-treated with PCB 180] results in decreased expression of ABCC2 mRNA (PMID 25510870)
- [Tetrachlorodibenzodioxin co-treated with 2,4,5,2',4',5'-hexachlorobiphenyl co-treated with Diethylhexyl Phthalate co-treated with bisphenol A] results in increased expression of ABCC3 mRNA (PMID 28433925)
- [Tetrachlorodibenzodioxin co-treated with 2,4,5,2',4',5'-hexachlorobiphenyl co-treated with Diethylhexyl Phthalate co-treated with bisphenol A] results in increased expression of ABCC4 mRNA (PMID 28433925)
- [Tetrachlorodibenzodioxin co-treated with 2,4,5,2',4',5'-hexachlorobiphenyl co-treated with Diethylhexyl Phthalate co-treated with bisphenol A] results in decreased expression of ABCC6 mRNA (PMID 28433925)
- [2,4,4'-trichlorobiphenyl co-treated with 2,5,2',5'-tetrachlorobiphenyl co-treated with 2,4,5,2',5'-pentachlorobiphenyl co-treated with 2,2',3',4,4',5-hexachlorobiphenyl co-treated with 2,4,5,2',4',5'-hexachlorobiphenyl co-treated with PCB 180] results in decreased expression of ABCG5 mRNA (PMID 25510870)
- [Tetrachlorodibenzodioxin co-treated with bisphenol A co-treated with 2,4,5,2',4',5'-hexachlorobiphenyl co-treated with Diethylhexyl Phthalate] promotes the reaction [Dietary Fats results in increased expression of ABCG8 mRNA] (PMID 23756648)
- [2,4,4'-trichlorobiphenyl co-treated with 2,5,2',5'-tetrachlorobiphenyl co-treated with 2,4,5,2',5'-pentachlorobiphenyl co-treated with 2,2',3',4,4',5-hexachlorobiphenyl co-treated with 2,4,5,2',4',5'-hexachlorobiphenyl co-treated with PCB 180] results in decreased expression of ABHD1 mRNA (PMID 25510870)
- [2,4,4'-trichlorobiphenyl co-treated with 2,5,2',5'-tetrachlorobiphenyl co-treated with 2,4,5,2',5'-pentachlorobiphenyl co-treated with 2,2',3',4,4',5-hexachlorobiphenyl co-treated with 2,4,5,2',4',5'-hexachlorobiphenyl co-treated with PCB 180] results in decreased expression of ABLIM1 mRNA (PMID 25510870)
- [2,4,4'-trichlorobiphenyl co-treated with 2,5,2',5'-tetrachlorobiphenyl co-treated with 2,4,5,2',5'-pentachlorobiphenyl co-treated with 2,2',3',4,4',5-hexachlorobiphenyl co-treated with 2,4,5,2',4',5'-hexachlorobiphenyl co-treated with PCB 180] results in decreased expression of ABR mRNA (PMID 25510870)
- [Tetrachlorodibenzodioxin co-treated with 2,4,5,2',4',5'-hexachlorobiphenyl co-treated with Diethylhexyl Phthalate co-treated with bisphenol A] results in increased expression of ACAA1A mRNA (PMID 28433925)
- [Tetrachlorodibenzodioxin co-treated with 2,4,5,2',4',5'-hexachlorobiphenyl co-treated with Diethylhexyl Phthalate co-treated with bisphenol A] results in increased expression of ACAA1B mRNA (PMID 28433925)
- [Dietary Sucrose co-treated with Dietary Fats co-treated with bisphenol A co-treated with Diethylhexyl Phthalate co-treated with Tetrachlorodibenzodioxin co-treated with 2,4,5,2',4',5'-hexachlorobiphenyl] results in decreased expression of ACACA mRNA (PMID 30722647)
- [2,4,4'-trichlorobiphenyl co-treated with 2,5,2',5'-tetrachlorobiphenyl co-treated with 2,4,5,2',5'-pentachlorobiphenyl co-treated with 2,2',3',4,4',5-hexachlorobiphenyl co-treated with 2,4,5,2',4',5'-hexachlorobiphenyl co-treated with PCB 180] results in decreased expression of ACACB mRNA (PMID 25510870)
- [Tetrachlorodibenzodioxin co-treated with 2,4,5,2',4',5'-hexachlorobiphenyl co-treated with Diethylhexyl Phthalate co-treated with bisphenol A] results in increased expression of ACAD11 mRNA (PMID 28433925)
- [bisphenol A co-treated with Tetrachlorodibenzodioxin co-treated with 2,4,5,2',4',5'-hexachlorobiphenyl co-treated with Diethylhexyl Phthalate] affects the reaction [[Dietary Fats co-treated with Sucrose] affects the expression of ACADM mRNA] (PMID 25909471)
- [Tetrachlorodibenzodioxin co-treated with 2,4,5,2',4',5'-hexachlorobiphenyl co-treated with Diethylhexyl Phthalate co-treated with bisphenol A] results in increased expression of ACADM mRNA (PMID 28433925)
- [Tetrachlorodibenzodioxin co-treated with 2,4,5,2',4',5'-hexachlorobiphenyl co-treated with Diethylhexyl Phthalate co-treated with bisphenol A] results in decreased expression of ACAT2 mRNA (PMID 28433925)
- [2,4,4'-trichlorobiphenyl co-treated with 2,5,2',5'-tetrachlorobiphenyl co-treated with 2,4,5,2',5'-pentachlorobiphenyl co-treated with 2,2',3',4,4',5-hexachlorobiphenyl co-treated with 2,4,5,2',4',5'-hexachlorobiphenyl co-treated with PCB 180] results in decreased expression of ACER1 mRNA (PMID 25510870)
- [Tetrachlorodibenzodioxin co-treated with 2,4,5,2',4',5'-hexachlorobiphenyl co-treated with Diethylhexyl Phthalate co-treated with bisphenol A] results in decreased expression of ACLY mRNA (PMID 28433925)
- [Tetrachlorodibenzodioxin co-treated with 2,4,5,2',4',5'-hexachlorobiphenyl co-treated with Diethylhexyl Phthalate co-treated with bisphenol A] results in increased expression of ACOT1 mRNA (PMID 28433925)
- [Tetrachlorodibenzodioxin co-treated with 2,4,5,2',4',5'-hexachlorobiphenyl co-treated with Diethylhexyl Phthalate co-treated with bisphenol A] results in increased expression of ACOT2 mRNA (PMID 28433925)
- [Tetrachlorodibenzodioxin co-treated with 2,4,5,2',4',5'-hexachlorobiphenyl co-treated with Diethylhexyl Phthalate co-treated with bisphenol A] results in increased expression of ACOT3 mRNA (PMID 28433925)
- [2,4,4'-trichlorobiphenyl co-treated with 2,5,2',5'-tetrachlorobiphenyl co-treated with 2,4,5,2',5'-pentachlorobiphenyl co-treated with 2,2',3',4,4',5-hexachlorobiphenyl co-treated with 2,4,5,2',4',5'-hexachlorobiphenyl co-treated with PCB 180] results in decreased expression of ACOT4 mRNA (PMID 25510870)
- [Tetrachlorodibenzodioxin co-treated with 2,4,5,2',4',5'-hexachlorobiphenyl co-treated with Diethylhexyl Phthalate co-treated with bisphenol A] results in increased expression of ACOT4 mRNA (PMID 28433925)
- [Tetrachlorodibenzodioxin co-treated with 2,4,5,2',4',5'-hexachlorobiphenyl co-treated with Diethylhexyl Phthalate co-treated with bisphenol A] results in increased expression of ACOT5 mRNA (PMID 28433925)
- [Tetrachlorodibenzodioxin co-treated with 2,4,5,2',4',5'-hexachlorobiphenyl co-treated with Diethylhexyl Phthalate co-treated with bisphenol A] results in increased expression of ACOT8 mRNA (PMID 28433925)
- [Tetrachlorodibenzodioxin co-treated with 2,4,5,2',4',5'-hexachlorobiphenyl co-treated with Diethylhexyl Phthalate co-treated with bisphenol A] results in decreased expression of ACOT9 mRNA (PMID 28433925)
- [bisphenol A co-treated with Tetrachlorodibenzodioxin co-treated with 2,4,5,2',4',5'-hexachlorobiphenyl co-treated with Diethylhexyl Phthalate] affects the reaction [[Dietary Fats co-treated with Sucrose] affects the expression of ACOX1 mRNA] (PMID 25909471)
- [Tetrachlorodibenzodioxin co-treated with 2,4,5,2',4',5'-hexachlorobiphenyl co-treated with Diethylhexyl Phthalate co-treated with bisphenol A] results in increased expression of ACOX1 mRNA (PMID 28433925)
- [2,4,4'-trichlorobiphenyl co-treated with 2,5,2',5'-tetrachlorobiphenyl co-treated with 2,4,5,2',5'-pentachlorobiphenyl co-treated with 2,2',3',4,4',5-hexachlorobiphenyl co-treated with 2,4,5,2',4',5'-hexachlorobiphenyl co-treated with PCB 180] results in decreased expression of ACOX3 mRNA (PMID 25510870)
- [2,4,4'-trichlorobiphenyl co-treated with 2,5,2',5'-tetrachlorobiphenyl co-treated with 2,4,5,2',5'-pentachlorobiphenyl co-treated with 2,2',3',4,4',5-hexachlorobiphenyl co-treated with 2,4,5,2',4',5'-hexachlorobiphenyl co-treated with PCB 180] results in decreased expression of ACP7 mRNA (PMID 25510870)
- [2,4,4'-trichlorobiphenyl co-treated with 2,5,2',5'-tetrachlorobiphenyl co-treated with 2,4,5,2',5'-pentachlorobiphenyl co-treated with 2,2',3',4,4',5-hexachlorobiphenyl co-treated with 2,4,5,2',4',5'-hexachlorobiphenyl co-treated with PCB 180] results in increased expression of ACRBP mRNA (PMID 25510870)
- [Tetrachlorodibenzodioxin co-treated with 2,4,5,2',4',5'-hexachlorobiphenyl co-treated with Diethylhexyl Phthalate co-treated with bisphenol A] results in decreased expression of ACSL5 mRNA (PMID 28433925)
- [2,4,4'-trichlorobiphenyl co-treated with 2,5,2',5'-tetrachlorobiphenyl co-treated with 2,4,5,2',5'-pentachlorobiphenyl co-treated with 2,2',3',4,4',5-hexachlorobiphenyl co-treated with 2,4,5,2',4',5'-hexachlorobiphenyl co-treated with PCB 180] results in decreased expression of ACSL6 mRNA (PMID 25510870)
- [Tetrachlorodibenzodioxin co-treated with 2,4,5,2',4',5'-hexachlorobiphenyl co-treated with Diethylhexyl Phthalate co-treated with bisphenol A] results in decreased expression of ACSM1 mRNA (PMID 28433925)
- [Tetrachlorodibenzodioxin co-treated with 2,4,5,2',4',5'-hexachlorobiphenyl co-treated with Diethylhexyl Phthalate co-treated with bisphenol A] results in increased expression of ACSM3 mRNA (PMID 28433925)
- [Tetrachlorodibenzodioxin co-treated with 2,4,5,2',4',5'-hexachlorobiphenyl co-treated with Diethylhexyl Phthalate co-treated with bisphenol A] results in decreased expression of ACSS2 mRNA (PMID 28433925)
- [2,4,4'-trichlorobiphenyl co-treated with 2,5,2',5'-tetrachlorobiphenyl co-treated with 2,4,5,2',5'-pentachlorobiphenyl co-treated with 2,2',3',4,4',5-hexachlorobiphenyl co-treated with 2,4,5,2',4',5'-hexachlorobiphenyl co-treated with PCB 180] results in decreased expression of ACSS3 mRNA (PMID 25510870)
- [2,4,4'-trichlorobiphenyl co-treated with 2,5,2',5'-tetrachlorobiphenyl co-treated with 2,4,5,2',5'-pentachlorobiphenyl co-treated with 2,2',3',4,4',5-hexachlorobiphenyl co-treated with 2,4,5,2',4',5'-hexachlorobiphenyl co-treated with PCB 180] results in increased expression of ACTBL2 mRNA (PMID 25510870)
- [2,4,4'-trichlorobiphenyl co-treated with 2,5,2',5'-tetrachlorobiphenyl co-treated with 2,4,5,2',5'-pentachlorobiphenyl co-treated with 2,2',3',4,4',5-hexachlorobiphenyl co-treated with 2,4,5,2',4',5'-hexachlorobiphenyl co-treated with PCB 180] results in increased expression of ACTC1 mRNA (PMID 25510870)
- [2,4,4'-trichlorobiphenyl co-treated with 2,5,2',5'-tetrachlorobiphenyl co-treated with 2,4,5,2',5'-pentachlorobiphenyl co-treated with 2,2',3',4,4',5-hexachlorobiphenyl co-treated with 2,4,5,2',4',5'-hexachlorobiphenyl co-treated with PCB 180] results in decreased expression of ACTR3B mRNA (PMID 25510870)
- [2,4,4'-trichlorobiphenyl co-treated with 2,5,2',5'-tetrachlorobiphenyl co-treated with 2,4,5,2',5'-pentachlorobiphenyl co-treated with 2,2',3',4,4',5-hexachlorobiphenyl co-treated with 2,4,5,2',4',5'-hexachlorobiphenyl co-treated with PCB 180] results in increased expression of ACVR2B mRNA (PMID 25510870)
- [2,4,4'-trichlorobiphenyl co-treated with 2,5,2',5'-tetrachlorobiphenyl co-treated with 2,4,5,2',5'-pentachlorobiphenyl co-treated with 2,2',3',4,4',5-hexachlorobiphenyl co-treated with 2,4,5,2',4',5'-hexachlorobiphenyl co-treated with PCB 180] results in decreased expression of ADAM12 mRNA (PMID 25510870)
- [2,4,4'-trichlorobiphenyl co-treated with 2,5,2',5'-tetrachlorobiphenyl co-treated with 2,4,5,2',5'-pentachlorobiphenyl co-treated with 2,2',3',4,4',5-hexachlorobiphenyl co-treated with 2,4,5,2',4',5'-hexachlorobiphenyl co-treated with PCB 180] results in decreased expression of ADAM22 mRNA (PMID 25510870)
- [2,4,4'-trichlorobiphenyl co-treated with 2,5,2',5'-tetrachlorobiphenyl co-treated with 2,4,5,2',5'-pentachlorobiphenyl co-treated with 2,2',3',4,4',5-hexachlorobiphenyl co-treated with 2,4,5,2',4',5'-hexachlorobiphenyl co-treated with PCB 180] results in decreased expression of ADAM25 mRNA (PMID 25510870)
- [2,4,4'-trichlorobiphenyl co-treated with 2,5,2',5'-tetrachlorobiphenyl co-treated with 2,4,5,2',5'-pentachlorobiphenyl co-treated with 2,2',3',4,4',5-hexachlorobiphenyl co-treated with 2,4,5,2',4',5'-hexachlorobiphenyl co-treated with PCB 180] results in decreased expression of ADAM32 mRNA (PMID 25510870)
- [2,4,4'-trichlorobiphenyl co-treated with 2,5,2',5'-tetrachlorobiphenyl co-treated with 2,4,5,2',5'-pentachlorobiphenyl co-treated with 2,2',3',4,4',5-hexachlorobiphenyl co-treated with 2,4,5,2',4',5'-hexachlorobiphenyl co-treated with PCB 180] results in increased expression of ADAM8 mRNA (PMID 25510870)
- [2,4,4'-trichlorobiphenyl co-treated with 2,5,2',5'-tetrachlorobiphenyl co-treated with 2,4,5,2',5'-pentachlorobiphenyl co-treated with 2,2',3',4,4',5-hexachlorobiphenyl co-treated with 2,4,5,2',4',5'-hexachlorobiphenyl co-treated with PCB 180] results in increased expression of ADAMTS7 mRNA (PMID 25510870)
- [2,4,4'-trichlorobiphenyl co-treated with 2,5,2',5'-tetrachlorobiphenyl co-treated with 2,4,5,2',5'-pentachlorobiphenyl co-treated with 2,2',3',4,4',5-hexachlorobiphenyl co-treated with 2,4,5,2',4',5'-hexachlorobiphenyl co-treated with PCB 180] results in decreased expression of ADAT2 mRNA (PMID 25510870)
- [2,4,4'-trichlorobiphenyl co-treated with 2,5,2',5'-tetrachlorobiphenyl co-treated with 2,4,5,2',5'-pentachlorobiphenyl co-treated with 2,2',3',4,4',5-hexachlorobiphenyl co-treated with 2,4,5,2',4',5'-hexachlorobiphenyl co-treated with PCB 180] results in decreased expression of ADCY10 mRNA (PMID 25510870)
- [2,4,4'-trichlorobiphenyl co-treated with 2,5,2',5'-tetrachlorobiphenyl co-treated with 2,4,5,2',5'-pentachlorobiphenyl co-treated with 2,2',3',4,4',5-hexachlorobiphenyl co-treated with 2,4,5,2',4',5'-hexachlorobiphenyl co-treated with PCB 180] results in increased expression of ADGRF5 mRNA (PMID 25510870)
- [2,4,4'-trichlorobiphenyl co-treated with 2,5,2',5'-tetrachlorobiphenyl co-treated with 2,4,5,2',5'-pentachlorobiphenyl co-treated with 2,2',3',4,4',5-hexachlorobiphenyl co-treated with 2,4,5,2',4',5'-hexachlorobiphenyl co-treated with PCB 180] results in decreased expression of ADGRG3 mRNA (PMID 25510870)
- [2,4,4'-trichlorobiphenyl co-treated with 2,5,2',5'-tetrachlorobiphenyl co-treated with 2,4,5,2',5'-pentachlorobiphenyl co-treated with 2,2',3',4,4',5-hexachlorobiphenyl co-treated with 2,4,5,2',4',5'-hexachlorobiphenyl co-treated with PCB 180] results in increased expression of ADGRL4 mRNA (PMID 25510870)
- [2,4,4'-trichlorobiphenyl co-treated with 2,5,2',5'-tetrachlorobiphenyl co-treated with 2,4,5,2',5'-pentachlorobiphenyl co-treated with 2,2',3',4,4',5-hexachlorobiphenyl co-treated with 2,4,5,2',4',5'-hexachlorobiphenyl co-treated with PCB 180] results in decreased expression of ADHFE1 mRNA (PMID 25510870)
- [2,4,4'-trichlorobiphenyl co-treated with 2,5,2',5'-tetrachlorobiphenyl co-treated with 2,4,5,2',5'-pentachlorobiphenyl co-treated with 2,2',3',4,4',5-hexachlorobiphenyl co-treated with 2,4,5,2',4',5'-hexachlorobiphenyl co-treated with PCB 180] results in increased expression of ADIPOQ mRNA (PMID 25510870)
- [2,4,5,2',4',5'-hexachlorobiphenyl co-treated with Dietary Fats] results in increased expression of ADIPOQ protein (PMID 23618531)
- NR1I3 protein affects the reaction [2,4,5,2',4',5'-hexachlorobiphenyl results in decreased expression of ADIPOQ mRNA] (PMID 31449830)
- [Tetrachlorodibenzodioxin co-treated with 2,4,5,2',4',5'-hexachlorobiphenyl co-treated with Diethylhexyl Phthalate co-treated with bisphenol A] results in increased expression of ADIPOQ mRNA (PMID 32784060)
- [2,4,4'-trichlorobiphenyl co-treated with 2,5,2',5'-tetrachlorobiphenyl co-treated with 2,4,5,2',5'-pentachlorobiphenyl co-treated with 2,2',3',4,4',5-hexachlorobiphenyl co-treated with 2,4,5,2',4',5'-hexachlorobiphenyl co-treated with PCB 180] results in decreased expression of ADM2 mRNA (PMID 25510870)
- [Tetrachlorodibenzodioxin co-treated with 2,4,5,2',4',5'-hexachlorobiphenyl co-treated with Diethylhexyl Phthalate co-treated with bisphenol A] results in increased expression of ADORA1 mRNA (PMID 28433925)
- [2,4,4'-trichlorobiphenyl co-treated with 2,5,2',5'-tetrachlorobiphenyl co-treated with 2,4,5,2',5'-pentachlorobiphenyl co-treated with 2,2',3',4,4',5-hexachlorobiphenyl co-treated with 2,4,5,2',4',5'-hexachlorobiphenyl co-treated with PCB 180] results in increased expression of AFAP1 mRNA (PMID 25510870)
- [2,4,4'-trichlorobiphenyl co-treated with 2,5,2',5'-tetrachlorobiphenyl co-treated with 2,4,5,2',5'-pentachlorobiphenyl co-treated with 2,2',3',4,4',5-hexachlorobiphenyl co-treated with 2,4,5,2',4',5'-hexachlorobiphenyl co-treated with PCB 180] results in decreased expression of AGAP2 mRNA (PMID 25510870)
- [2,4,4'-trichlorobiphenyl co-treated with 2,5,2',5'-tetrachlorobiphenyl co-treated with 2,4,5,2',5'-pentachlorobiphenyl co-treated with 2,2',3',4,4',5-hexachlorobiphenyl co-treated with 2,4,5,2',4',5'-hexachlorobiphenyl co-treated with PCB 180] results in decreased expression of AGBL2 mRNA (PMID 25510870)
- [2,4,4'-trichlorobiphenyl co-treated with 2,5,2',5'-tetrachlorobiphenyl co-treated with 2,4,5,2',5'-pentachlorobiphenyl co-treated with 2,2',3',4,4',5-hexachlorobiphenyl co-treated with 2,4,5,2',4',5'-hexachlorobiphenyl co-treated with PCB 180] results in increased expression of AGO4 mRNA (PMID 25510870)
- [Tetrachlorodibenzodioxin co-treated with 2,4,5,2',4',5'-hexachlorobiphenyl co-treated with Diethylhexyl Phthalate co-treated with bisphenol A] results in increased expression of AGPAT1 mRNA (PMID 28433925)
- [Tetrachlorodibenzodioxin co-treated with 2,4,5,2',4',5'-hexachlorobiphenyl co-treated with Diethylhexyl Phthalate co-treated with bisphenol A] results in increased expression of AGPAT9 mRNA (PMID 28433925)
- [2,4,4'-trichlorobiphenyl co-treated with 2,5,2',5'-tetrachlorobiphenyl co-treated with 2,4,5,2',5'-pentachlorobiphenyl co-treated with 2,2',3',4,4',5-hexachlorobiphenyl co-treated with 2,4,5,2',4',5'-hexachlorobiphenyl co-treated with PCB 180] results in increased expression of AGTR1A mRNA (PMID 25510870)
- [2,4,4'-trichlorobiphenyl co-treated with 2,5,2',5'-tetrachlorobiphenyl co-treated with 2,4,5,2',5'-pentachlorobiphenyl co-treated with 2,2',3',4,4',5-hexachlorobiphenyl co-treated with 2,4,5,2',4',5'-hexachlorobiphenyl co-treated with PCB 180] results in decreased expression of AGXT2 mRNA (PMID 25510870)
- [2,4,4'-trichlorobiphenyl co-treated with 2,5,2',5'-tetrachlorobiphenyl co-treated with 2,4,5,2',5'-pentachlorobiphenyl co-treated with 2,2',3',4,4',5-hexachlorobiphenyl co-treated with 2,4,5,2',4',5'-hexachlorobiphenyl co-treated with PCB 180] results in increased expression of AHCY mRNA (PMID 25510870)
- 2,4,5,2',4',5'-hexachlorobiphenyl promotes the reaction [AHR protein results in increased expression of CYP1A2] (PMID 20961953)
- [3,4,3',4'-tetrachlorobiphenyl co-treated with 3,4,5,3',4'-pentachlorobiphenyl co-treated with 3,4,5,3',4',5'-hexachlorobiphenyl co-treated with 2,3,3',4,4'-pentachlorobiphenyl co-treated with 2,3',4,4',5-pentachlorobiphenyl co-treated with 2,2',3',4,4',5-hexachlorobiphenyl co-treated with 2,4,5,2',4',5'-hexachlorobiphenyl co-treated with PCB 180] promotes the reaction [AHR protein results in increased expression of CYP1A2 mRNA] (PMID 20961953)
- [AHR protein co-treated with CYP1A2 protein] affects the susceptibility to [3,4,3',4'-tetrachlorobiphenyl co-treated with 3,4,5,3',4'-pentachlorobiphenyl co-treated with 3,4,5,3',4',5'-hexachlorobiphenyl co-treated with 2,3,3',4,4'-pentachlorobiphenyl co-treated with 2,3',4,4',5-pentachlorobiphenyl co-treated with 2,2',3',4,4',5-hexachlorobiphenyl co-treated with 2,4,5,2',4',5'-hexachlorobiphenyl co-treated with PCB 180] (PMID 20961953)
- [bisphenol A co-treated with Tetrachlorodibenzodioxin co-treated with 2,4,5,2',4',5'-hexachlorobiphenyl co-treated with Diethylhexyl Phthalate] affects the reaction [[Dietary Fats co-treated with Sucrose] affects the expression of AHR mRNA] (PMID 25909471)
- [Dietary Sucrose co-treated with Dietary Fats co-treated with bisphenol A co-treated with Diethylhexyl Phthalate co-treated with Tetrachlorodibenzodioxin co-treated with 2,4,5,2',4',5'-hexachlorobiphenyl] results in decreased expression of AHR mRNA (PMID 30722647)
- [Tetrachlorodibenzodioxin co-treated with 2,4,5,2',4',5'-hexachlorobiphenyl co-treated with Diethylhexyl Phthalate co-treated with bisphenol A co-treated with Dietary Sucrose co-treated with Dietary Fats] results in decreased expression of AHR mRNA (PMID 32784060)
- [Tetrachlorodibenzodioxin co-treated with bisphenol A co-treated with 2,4,5,2',4',5'-hexachlorobiphenyl co-treated with Diethylhexyl Phthalate co-treated with Dietary Fats] results in increased expression of AHR mRNA (PMID 23756648)
- [2,4,4'-trichlorobiphenyl co-treated with 2,5,2',5'-tetrachlorobiphenyl co-treated with 2,4,5,2',5'-pentachlorobiphenyl co-treated with 2,2',3',4,4',5-hexachlorobiphenyl co-treated with 2,4,5,2',4',5'-hexachlorobiphenyl co-treated with PCB 180] results in decreased expression of AIPL1 mRNA (PMID 25510870)
- [2,4,4'-trichlorobiphenyl co-treated with 2,5,2',5'-tetrachlorobiphenyl co-treated with 2,4,5,2',5'-pentachlorobiphenyl co-treated with 2,2',3',4,4',5-hexachlorobiphenyl co-treated with 2,4,5,2',4',5'-hexachlorobiphenyl co-treated with PCB 180] results in decreased expression of AJAP1 mRNA (PMID 25510870)
- [2,4,4'-trichlorobiphenyl co-treated with 2,5,2',5'-tetrachlorobiphenyl co-treated with 2,4,5,2',5'-pentachlorobiphenyl co-treated with 2,2',3',4,4',5-hexachlorobiphenyl co-treated with 2,4,5,2',4',5'-hexachlorobiphenyl co-treated with PCB 180] results in decreased expression of AK1 mRNA (PMID 25510870)
- [2,4,4'-trichlorobiphenyl co-treated with 2,5,2',5'-tetrachlorobiphenyl co-treated with 2,4,5,2',5'-pentachlorobiphenyl co-treated with 2,2',3',4,4',5-hexachlorobiphenyl co-treated with 2,4,5,2',4',5'-hexachlorobiphenyl co-treated with PCB 180] results in decreased expression of AKAP10 mRNA (PMID 25510870)
- [2,4,4'-trichlorobiphenyl co-treated with 2,5,2',5'-tetrachlorobiphenyl co-treated with 2,4,5,2',5'-pentachlorobiphenyl co-treated with 2,2',3',4,4',5-hexachlorobiphenyl co-treated with 2,4,5,2',4',5'-hexachlorobiphenyl co-treated with PCB 180] results in increased expression of AKAP9 mRNA (PMID 25510870)
- [2,4,4'-trichlorobiphenyl co-treated with 2,5,2',5'-tetrachlorobiphenyl co-treated with 2,4,5,2',5'-pentachlorobiphenyl co-treated with 2,2',3',4,4',5-hexachlorobiphenyl co-treated with 2,4,5,2',4',5'-hexachlorobiphenyl co-treated with PCB 180] results in decreased expression of AKR1B7 mRNA (PMID 25510870)
- Tetrachlorodibenzodioxin inhibits the reaction [2,4,5,2',4',5'-hexachlorobiphenyl results in increased expression of AKR1B7 mRNA] (PMID 21851831)
- [Tetrachlorodibenzodioxin co-treated with 2,4,5,2',4',5'-hexachlorobiphenyl co-treated with Diethylhexyl Phthalate co-treated with bisphenol A] results in increased expression of AKR1C14 mRNA (PMID 28433925)
- [2,4,4'-trichlorobiphenyl co-treated with 2,5,2',5'-tetrachlorobiphenyl co-treated with 2,4,5,2',5'-pentachlorobiphenyl co-treated with 2,2',3',4,4',5-hexachlorobiphenyl co-treated with 2,4,5,2',4',5'-hexachlorobiphenyl co-treated with PCB 180] results in decreased expression of AKR1C20 mRNA (PMID 25510870)
- 2,4,5,2',4',5'-hexachlorobiphenyl promotes the reaction [Tetrachlorodibenzodioxin results in decreased expression of AKR1C20 mRNA] (PMID 21851831)
- Tetrachlorodibenzodioxin promotes the reaction [2,4,5,2',4',5'-hexachlorobiphenyl results in decreased expression of AKR1C20 mRNA] (PMID 21851831)
- [2,4,4'-trichlorobiphenyl co-treated with 2,5,2',5'-tetrachlorobiphenyl co-treated with 2,4,5,2',5'-pentachlorobiphenyl co-treated with 2,2',3',4,4',5-hexachlorobiphenyl co-treated with 2,4,5,2',4',5'-hexachlorobiphenyl co-treated with PCB 180] results in decreased expression of AKT3 mRNA (PMID 25510870)
- 2,4,5,2',4',5'-hexachlorobiphenyl affects the reaction [NR1I2 protein affects the expression of ALAS2 mRNA] (PMID 32352317)
- [2,4,4'-trichlorobiphenyl co-treated with 2,5,2',5'-tetrachlorobiphenyl co-treated with 2,4,5,2',5'-pentachlorobiphenyl co-treated with 2,2',3',4,4',5-hexachlorobiphenyl co-treated with 2,4,5,2',4',5'-hexachlorobiphenyl co-treated with PCB 180] results in increased expression of ALDH18A1 mRNA (PMID 25510870)
